Caption: The metabolic pathway of Thr. Thr is metabolized to different intermediates and end products by three enzymes. Abbreviations: GCAT: 2-amino-3-oxobutyrate CoA ligase; STDH: threonine dehydratase; TCA: tricarboxylic acid cycle; TDH: threonine dehydrogenase; Thr: threonine.
Paper: Physiological Functions of Threonine in Animals: Beyond Nutrition Metabolism. Qi Tang, et al. Nutrients. 2021 Aug;13(8):2592. PMC8399342, F1
Pathway figure: Physiological Functions of Threonine in Animals: Beyond Nutrition Metabolism
